tetrachloropalladium
Homo sapiens, Comparative Toxicogenomics Database, MeSH C030174

Tetrachloropalladium results in increased secretion of protein:
- CXCL8 (PMID 23692033)

Interactions in context:
- TLR4 protein affects the reaction [tetrachloropalladium results in increased secretion of CXCL8 protein] (PMID 23692033)
